Involvement of Akt in Mitomycin C and Its Analog Triggered Cytotoxicity in MCF-7 and K562 cancer cells
Involvement of Akt in Mitomycin C and Its Analog Triggered Cytotoxicity in MCF-7 and K562 cancer cells. Shu-Yuan Cheng, et al. Chem Biol Drug Des. 2018 Dec;92(6):2022-2034. PMC6251731, F6

The proteins mapped by IPA to be part of the PI3K/Akt signaling pathway are presented as gene symbols. The fold changes corresponding to each protein mapped to the pathway are calculated using the corresponding protein abundance ratios (MS1 area from LFQ analysis), defined by the MC or DMC Treatment vs Control (untreated) in each sample. Proteins identified by LFQ proteomics are marked with purple while their selected fold changes (lower than “−1.4” or higher than “+1.4) are shown inside boxes. The protein expression profiles were normalized to cytoplasmic actin by the LFQ method built-in PEAKS Q module (version 8.0); green defines the down-regulated expression profiles; red defines the up-regulated. Details on the proteins from the pathway and their associated expression profiles are included in the .(a)IPA predicted effect of DMC in MCF-7. IPA predicted the DMC induced down-regulation of PI3K/Akt signaling pathway in MCF-7 cells (IPA calculated activation z score for the pathway is “−1.5”, p<0.05). The Akt serine/threonine kinase 1 is predicted to have a “−1.462” fold change in DMC treated vs. control, untreated MCF-7.(b) IPA predicted effect of DMC in K562. IPA predicted no significant effect for the DMC treatment on PI3K/Akt signaling pathway in K562 cells (the IPA calculated activation z score is +0.832, p>0.05).(c) IPA predicted effect of MC in MCF-7. IPA predicted no significant effect for the MC treatment on PI3K/Akt signaling pathway in MCF-7cells (the IPA calculated activation z score is +0.782, p>0.05).(d) IPA predicted effect of MC in K562. IPA predicted no significant effect for the MC treatment on PI3K/Akt signaling pathway in K562 cells (the IPA calculated activation z score is −0.277, p>0.05).

Text mining of the figure suggests these Homo sapiens genes: GRB2, ILK, PTEN, IK, TOX2, MDM2, RHOB, MT-ND1, GDF15, NANOG, MTOR, EIF4E, MCL1, CDC37, RHEB
